Regulon: HutC regulon
Species: Vibrio shilonii AK1
Database: RegPrecise 3
Biological process: Histidine utilization
Effector: cis-Urocanic acid
Regulator family: GntR/Others
Regulator locus tag: VSAK1_17047
Regulog: HutC - Vibrionales
Regulator type: Transcription factor
Regulation mode: repressor
Size: 5 genes in 2 operons
Method: comparative genomics reconstruction; positions are relative to the first gene's start codon

Regulated operons:
Operon hutI-hutG2-hutU-hutH
  Site: ATATTTGTATATACAATAAA at -34 (score 5.7)
  hutI (VSAK1_17057): Imidazolonepropionase (EC 3.5.2.7)
  hutG2 (VSAK1_17062): Formiminoglutamase (EC 3.5.3.8)
  hutU (VSAK1_17067): Urocanate hydratase (EC 4.2.1.49)
  hutH (VSAK1_17072): Histidine ammonia-lyase (EC 4.3.1.3)
Operon hutC
  Site: CCATTTGTATATTCAATTTA at -38 (score 4.6)
  hutC (VSAK1_17047): Histidine utilization repressor, GntR family
